Relations of Homo sapiens LINC02484 in Comparative Toxicogenomics Database, through Pathway Commons

LINC02484 is affected by methylparaben [PMID 31745603].